A drug

Properties
  Formula: C3H6FNO2
  Exact mass: 108.0445
  Mol weight: 107.08

Efficacy
  Antibacterial

Name of this drug: Fludalanine (USAN/INN)
KEGG drug D04203

Cross-references
  CAS: 35523-45-6
  PubChem: 47206149
  LigandBox: D04203
  NIKKAJI: J17.580C
